DOK1
Type: protein
Organism: Homo sapiens
Identifier: Q99704
Protein name: Docking protein 1

Targets:
- DOK1 down-regulates the activity of A1/b1 integrin (complex) by binding. PMID 19118207
- DOK1 down-regulates the activity of A10/b1 integrin (complex) by binding. PMID 19118207
- DOK1 down-regulates the activity of A11/b1 integrin (complex) by binding. PMID 19118207
- DOK1 down-regulates the activity of A2/b1 integrin (complex) by binding. PMID 19118207
- DOK1 down-regulates the activity of A3/b1 integrin (complex) by binding. PMID 19118207
- DOK1 down-regulates the activity of A4/b1 integrin (complex) by binding. PMID 19118207
- DOK1 down-regulates the activity of A4/b7 integrin (complex) by binding. PMID 19118207
- DOK1 down-regulates the activity of A5/b1 integrin (complex) by binding. PMID 19118207
- DOK1 down-regulates the activity of A6/b1 integrin (complex) by binding. PMID 19118207
- DOK1 down-regulates the activity of A6/b4 integrin (complex) by binding. PMID 19118207
- DOK1 down-regulates the activity of A8/b1 integrin (complex) by binding. PMID 19118207
- DOK1 down-regulates the activity of A9/b1 integrin (complex) by binding. PMID 19118207
- DOK1 down-regulates the activity of AD/b2 integrin (complex) by binding. PMID 19118207
- DOK1 down-regulates the activity of AE/b7 integrin (complex) by binding. PMID 19118207
- DOK1 down-regulates the activity of AIIB/b3 integrin (complex) by binding. PMID 19118207
- DOK1 down-regulates the activity of AL/b2 integrin (complex) by binding. PMID 19118207
- DOK1 down-regulates the activity of AM/b2 integrin (complex) by binding. PMID 19118207
- DOK1 down-regulates the activity of AX/b2 integrin (complex) by binding. PMID 19118207
- DOK1 down-regulates the activity of Av/b2 integrin (complex) by binding. PMID 19118207
- DOK1 down-regulates the activity of Av/b3 integrin (complex) by binding. PMID 19118207
- DOK1 down-regulates the activity of Av/b5 integrin (complex) by binding. PMID 19118207
- DOK1 down-regulates the activity of Av/b6 integrin (complex) by binding. PMID 19118207
- DOK1 down-regulates the activity of Av/b8 integrin (complex) by binding. PMID 19118207
- DOK1 down-regulates the activity of ITGB1 by binding. PMID 19118207
- DOK1 down-regulates the activity of ITGB2 by binding. PMID 19118207
- DOK1 down-regulates the activity of ITGB3 by binding. PMID 19118207
- DOK1 down-regulates the activity of ITGB4 by binding. PMID 19118207
- DOK1 down-regulates the activity of ITGB5 by binding. PMID 19118207
- DOK1 down-regulates the activity of ITGB6 by binding. PMID 19118207
- DOK1 down-regulates the activity of ITGB7 by binding. PMID 19118207
- DOK1 down-regulates the activity of ITGB8 by binding. PMID 19118207